HSK3 (SGD:S000028421)
GO-CAM causal activity model. Organism: Saccharomyces cerevisiae S288C.

Annotated activities:
- HSK3 acts in attachment of spindle microtubules to kinetochore [direct assay: PMID 17620411]
- HSK3 acts in positive regulation of attachment of spindle microtubules to kinetochore [direct assay: PMID 20479468]
- HSK3 acts in positive regulation of microtubule polymerization [direct assay: PMID 15664196]
Other statements:
- HSK3 (contributes to microtubule binding) [direct assay: PMID 15664196]
- HSK3 (contributes to microtubule plus-end binding) [direct assay: PMID 20479465]
- HSK3 (part of DASH complex) [direct assay: PMID 15664196]